Pathway: biotin biosynthesis
Organism: Thiobacillus denitrificans (strain ATCC 25259 / T1)

Class: Cofactor biosynthesis

Member: 8-amino-7-oxononanoate synthase, gene bioF (Tbd_0320), UniProt Q3SLX9, EC 2.3.1.47
  6-carboxyhexanoyl-[ACP] + L-alanine + H(+) = (8S)-8-amino-7-oxononanoate + holo-[ACP] + CO2 [RHEA:42288]
  Cofactors: pyridoxal 5'-phosphate
  Evidence for the pathway: by sequence model

Sub-pathway: biotin from 7,8-diaminononanoate
Step 2 of 2: Biotin synthase, gene bioB (Tbd_0319), UniProt Q3SLY0, EC 2.8.1.6
  (4R,5S)-dethiobiotin + (sulfur carrier)-SH + 2 reduced [2Fe-2S]-[ferredoxin] + 2 S-adenosyl-L-methionine = (sulfur carrier)-H + biotin + 2 5'-deoxyadenosine + 2 L-methionine + 2 oxidized [2Fe-2S]-[ferredoxin] [RHEA:22060]
  Cofactors: [4Fe-4S] cluster, [2Fe-2S] cluster
  Evidence for the pathway: by sequence model
